AcPIM3 (cpd36604) in ModelSEED biochemistry

formula C30H45O29PR3, charge -1; SMILES *C(=O)OC[C@H](COP(=O)([O-])O[C@@H]1[C@H](O[C@H]2O[C@H](COC(*)=O)[C@@H](O)[C@H](O)[C@@H]2O)[C@H](O)[C@@H](O)[C@H](O)[C@H]1O[C@H]1O[C@H](CO[C@H]2O[C@H](CO)[C@@H](O)[C@H](O)[C@@H]2O)[C@@H](O)[C@H](O)[C@@H]1O)OC(*)=O

Synonyms: a 2-O-(6-O-acyl-alpha-D-mannosyl)-6-O-[alpha-D-mannosyl-(1->6)-alpha-D-mannosyl]-1-phosphatidyl-1D-myo-inositol

MetaCyc AcPIM3

Formed in:
- GDP-mannose + Phosphatidyl-myo-inositol-Man-6-acyl-Man <=> GDP + H+ + AcPIM3 (rxn42967, EC 2.4.1.M20)
Consumed in:
- beta-D-Mannosylphosphodecaprenol + AcPIM3 <=> H+ + Decaprenol phosphate + AcPIM4 (rxn46134, EC 2.4.1.M24)